Target: receptor interacting serine/threonine kinase 2
Class: enzyme
Family: Receptor interacting protein kinase (RIPK) family
Genes: human RIPK2; mouse Ripk2; rat Ripk2

Ligands:
Approved drug: ponatinib (inhibitor, inhibition; pIC50 7.8; human; PMID 25801024)
AS3334034 (inhibitor, inhibition; rat; PMID 32561685)
GSK583 (inhibitor, inhibition; pIC50 8.7; rat; PMID 27109867)
GSK583 (inhibitor, inhibition, selective; pIC50 8.3; human; PMID 27109867)
OD36 (inhibitor, inhibition; pIC50 8.3; human; PMID 25213858)
PN10 (inhibitor, inhibition; pIC50 5.8; human; PMID 25801024)
RIPK2 inhibitor 5 (inhibitor, inhibition; pIC50 8.7; rat; PMID 31265286)
RIPK2 inhibitor 5 (inhibitor, inhibition, selective; pIC50 8.3; human; PMID 31265286)
RIPK2 inhibitor 8 (inhibitor, inhibition, selective; pIC50 8.5; human; PMID 29057049)
Src kinase inhibitor I (inhibitor, inhibition; pIC50 7.6; human; PMID 17850214)
WJH-C19 (inhibitor, inhibition; pIC50 6.0; human; PMID 41628914)
ZAK inhibitor 6p (inhibitor, inhibition; pKd 7.2; human; PMID 31244114)